EC 1.14.18.1: tyrosinase (BRENDA) (part 19 of 21)
Reaction: 2 L-dopa + O2 = 2 dopaquinone + 2 H2O

Li, R.; Li, N.; Wang, Z.; Wang, X.; Liu, W. Characterization of polyphenol oxidase from Jipicao Yam (2015), J. Food Biochem., 39, 173-178 .
Organisms: Dioscorea polystachya
Protein: Jipicao yam grown in China
Natural substrates and products: 2 L-dopa + O2 -> 2 dopaquinone + 2 H2O; L-tyrosine + O2 -> dopaquinone + H2O; PPO is an enzyme concerning the o-hydroxylation of monophenols to o-diphenols acting as cresolase, EC 1.14.18.1, and the oxidation of o-diphenols to o-quinones acting as catecholase, EC 1.10.3.1
Substrates and products: 2 catechol + O2 -> 2 1,2-benzoquinone + 2 H2O; chlorogenic acid + O2 -> ?; Coke gallic acid + O2 -> ?; gallic acid + O2 -> ?; guaiacolum + O2 -> ?; no activity with p-hydroxyphenylalanine
Metals and ions: Cu2+ (a copper-containing enzyme); Fe3+ (activates); Mg2+ (activates)
Inhibitors (-): Ba2+; Ca2+; Citric acid; Cu2+ (slight inhibition at 1 mM); EDTA; K+; L-cysteine (strong inhibitor); Mn2+; Na+; NaHSO3 (strong inhibitor); oxalic acid; phytic acid; Zn2+
KM: enzyme kinetics; 1.5 mM for chlorogenic acid (pH 6.8, 30°C); 4.6 mM for Coke gallic acid (pH 6.8, 30°C); 6.8 mM for gallic acid (pH 6.8, 30°C); 18 mM for catechol (pH 6.8, 30°C); 25.6 mM for guaiacolum (pH 6.8, 30°C)
Source tissue: tuber
pH optimum: 6.8
pH range: 4-9 (activity range, profile overview)
Temperature optimum: 30 °C
Temperature range: 20-65 °C (activity range, profile overview)
Thermal stability: 60 °C (purified enzyme, stable up to); 60-70 °C (purified enzyme, 4 min, loss of 60% activity); 80 °C (purified enzyme, 2 min, loss of 90.5% activity); 90-100 °C (purified enzyme, 1 min, inactivation)
Names used: polyphenol oxidase; PPO

Batista, K.; Batista, G.; Alves, G.; Fernandes, K. Extraction, partial purification and characterization of polyphenol oxidase from Solanum lycocarpum fruits (2014), J. Mol. Catal. B, 102, 211-217 .
Organisms: Solanum lycocarpum
Natural substrates and products: 2 4-methylcatechol + O2 -> 2 4-methyl-1,2-benzoquinone + 2 H2O; 2 catechol + O2 -> 2 1,2-benzoquinone + 2 H2O
Substrates and products: 2 4-methylcatechol + O2 -> 2 4-methyl-1,2-benzoquinone + 2 H2O (best substrate); 2 phenol + O2 -> 2 1,2-benzoquinone + 2 H2O; the enzyme is classified as a catecholase type polyphenol oxidase; pyrogallol + O2 -> ?
Inhibitors (-): ascorbic acid (uncompetitive inhibition, 70.3% inhibition at 30 mM); Citric acid (uncompetitive inhibition, 74.5% inhibition at 10 mM); L-cysteine (competitive inhibition, 74.5% inhibition at 10 mM); Sodium metabisulfite (uncompetitive inhibition, 70.5% inhibition at 10 mM); Thiourea (uncompetitive inhibition, 46% inhibition at 15 mM)
KM: Michaelis-Menten kinetics; 0.15 mM for 4-methylcatechol (pH 6.5, 28°C); 6.47 mM for catechol (pH 6.5, 28°C); 20.11 mM for pyrogallol (pH 6.5, 28°C)
Specific activity: 172 U/g dry weight and 215 U/g dry weight in unripe and ripe fruits, respectively; 1.78 µmol/min/mg (partially purified enzyme, pH 6.5, 28°C, substrate phenol); 3.82 µmol/min/mg (partially purified enzyme, pH 6.5, 28°C, substrate pyrogallol); 20.97 µmol/min/mg (partially purified enzyme, pH 6.5, 28°C, substrate catechol); 67.18 µmol/min/mg (partially purified enzyme, pH 6.5, 28°C, substrate 4-methylcatechol)
Source tissue: fruit (unripe fruits present higher activity than ripe for both fresh fruits and dried pulp flours)
Subunits: x * 47000 + x * 68000, SDS-PAGE
pH optimum: 6-6.5
Temperature optimum: 28 °C
Thermal stability: results from kinetic and thermodynamic parameters for the thermal inactivation evidence that the partially purified PPO is a biocatalyst, whose inactivation process is related to aggregation of partially unfolded enzyme molecules; 30 °C (partially purified enzyme, half-life is 2.71 h); 40 °C (partially purified enzyme, half-life is 2.03 h); 50 °C (partially purified enzyme, half-life is 1.82 h); 60 °C (partially purified enzyme, half-life is 1.51 h); 65 °C (partially purified enzyme, half-life is 0.80 h)
Purification: native enzyme, purification procedure is based on freezing precipitation, and a sixfold, partial purification factor is obtained
Names used: polyphenol oxidase; PPO

Ilesanmi, O.; Ojopagogo, Y.; Adewale, I. Kinetic characteristics of purified tyrosinase from different species of Dioscorea (YAM) in aqueous and non-aqueous systems (2014), J. Mol. Catal. B, 108, 111-117 .
Organisms: Colocasia esculenta, Dioscorea alata, Dioscorea cayenensis subsp. rotundata, Dioscorea praehensilis
Protein: cultivars are grown around Ile-Ife, South Western Nigeria [Colocasia esculenta, Dioscorea alata, Dioscorea cayenensis subsp. rotundata, Dioscorea praehensilis]
Natural substrates and products: 2 catechol + O2 -> 2 1,2-benzoquinone + 2 H2O [Dioscorea cayenensis subsp. rotundata, Colocasia esculenta, Dioscorea praehensilis, Dioscorea alata]; 2 L-dopa + O2 -> 2 dopaquinone + 2 H2O [Dioscorea cayenensis subsp. rotundata, Colocasia esculenta, Dioscorea praehensilis, Dioscorea alata]; caffeic acid + O2 -> ? [Dioscorea cayenensis subsp. rotundata, Colocasia esculenta, Dioscorea praehensilis, Dioscorea alata]; DL-tyrosine + O2 -> dopaquinone + H2O [Dioscorea cayenensis subsp. rotundata, Colocasia esculenta, Dioscorea praehensilis, Dioscorea alata]
Substrates and products: 2 catechol + O2 -> 2 1,2-benzoquinone + 2 H2O (51% activity compared to L-dopa) [Colocasia esculenta]; 2 catechol + O2 -> 2 1,2-benzoquinone + 2 H2O (85% activity compared to L-dopa) [Dioscorea alata]; 2 catechol + O2 -> 2 1,2-benzoquinone + 2 H2O (92% activity compared to L-dopa) [Dioscorea cayenensis subsp. rotundata, Dioscorea praehensilis]; 2 L-dopa + O2 -> 2 dopaquinone + 2 H2O (best substrate) [Dioscorea cayenensis subsp. rotundata, Colocasia esculenta, Dioscorea praehensilis, Dioscorea alata]; caffeic acid + O2 -> ? (22% activity compared to L-dopa) [Colocasia esculenta]; caffeic acid + O2 -> ? (23% activity compared to L-dopa) [Dioscorea praehensilis]; caffeic acid + O2 -> ? (27% activity compared to L-dopa) [Dioscorea cayenensis subsp. rotundata]; caffeic acid + O2 -> ? (28% activity compared to L-dopa) [Dioscorea alata]; DL-tyrosine + O2 -> dopaquinone + H2O (40% activity compared to L-dopa) [Dioscorea alata]; DL-tyrosine + O2 -> dopaquinone + H2O (44% activity compared to L-dopa) [Colocasia esculenta]; DL-tyrosine + O2 -> dopaquinone + H2O (53% activity compared to L-dopa) [Dioscorea praehensilis]; DL-tyrosine + O2 -> dopaquinone + H2O (57% activity compared to L-dopa) [Dioscorea cayenensis subsp. rotundata]; no activity with resorcinol, phenol, and 2-naphthol [Dioscorea cayenensis subsp. rotundata, Colocasia esculenta, Dioscorea praehensilis, Dioscorea alata]
Metals and ions: Cu2+ (a copper-containing enzyme) [Dioscorea cayenensis subsp. rotundata, Colocasia esculenta, Dioscorea praehensilis, Dioscorea alata]
Activators (+): the enzymes is activated in the presence of 1-40% water-immiscible ether [Dioscorea cayenensis subsp. rotundata, Colocasia esculenta, Dioscorea praehensilis, Dioscorea alata]
Inhibitors (-): 2-mercaptoethanol [Colocasia esculenta, Dioscorea alata, Dioscorea cayenensis subsp. rotundata, Dioscorea praehensilis]; EDTA [Colocasia esculenta, Dioscorea alata, Dioscorea cayenensis subsp. rotundata, Dioscorea praehensilis]; glutathione [Colocasia esculenta, Dioscorea alata, Dioscorea cayenensis subsp. rotundata, Dioscorea praehensilis]
Ki: 0.009 mM for 2-mercaptoethanol (pH 6.5, 30°C) [Dioscorea cayenensis subsp. rotundata]; 0.01 mM for 2-mercaptoethanol (pH 6.5, 30°C) [Colocasia esculenta, Dioscorea praehensilis, Dioscorea alata]; 0.03 mM for glutathione (pH 6.5, 30°C) [Dioscorea cayenensis subsp. rotundata, Colocasia esculenta, Dioscorea alata]; 0.035 mM for glutathione (pH 6.5, 30°C) [Dioscorea praehensilis]; 7.9 mM for EDTA (pH 6.5, 30°C) [Dioscorea alata]; 8.6 mM for EDTA (pH 6.5, 30°C) [Colocasia esculenta]; 9 mM for EDTA (pH 6.5, 30°C) [Dioscorea praehensilis]; 10.9 mM for EDTA (pH 6.5, 30°C) [Dioscorea cayenensis subsp. rotundata]
Specific activity: 530 µmol/min/mg (purified enzyme, pH 6.5, 30°C) [Colocasia esculenta]; 746 µmol/min/mg (purified enzyme, pH 6.5, 30°C) [Dioscorea cayenensis subsp. rotundata]; 1407 µmol/min/mg (purified enzyme, pH 6.5, 30°C) [Dioscorea alata]; 1638 µmol/min/mg (purified enzyme, pH 6.5, 30°C) [Dioscorea praehensilis]
Source tissue: tuber [Dioscorea cayenensis subsp. rotundata, Colocasia esculenta, Dioscorea alata]; tuber (high enzyme content) [Dioscorea praehensilis]
Subunits: dimer (2 * 24500, SDS-PAGE) [Colocasia esculenta]; dimer (2 * 25900, SDS-PAGE) [Dioscorea alata]; dimer (2 * 26800, SDS-PAGE) [Dioscorea cayenensis subsp. rotundata, Dioscorea praehensilis]
Molecular weight: 41300 Da (gel filtration) [Colocasia esculenta]; 53400 Da (gel filtration) [Dioscorea cayenensis subsp. rotundata]; 54800 Da (gel filtration) [Dioscorea alata]; 57500 Da (gel filtration) [Dioscorea praehensilis]
Organic solvents: Ethanol (50% activity remains in 40% ethanol, protein precipitation at 70%) [Colocasia esculenta]; Ethanol (below 20% activity remains in 40% ethanol) [Dioscorea cayenensis subsp. rotundata, Dioscorea alata]; Ethanol (below 20% activity remains in 40% ethanol, protein precipitation at 90%) [Dioscorea praehensilis]; ether (the enzymes is activated in the presence of 1-40% water-immiscible ether after 17 h, loss of 40% activity in 70/ ether after 17 h) [Dioscorea cayenensis subsp. rotundata, Colocasia esculenta, Dioscorea praehensilis, Dioscorea alata]
Purification: native enzyme 11.4fold by cation exchange chromatography, anion exchange chromatography, and gel filtration [Dioscorea cayenensis subsp. rotundata]; native enzyme 13.0fold by cation exchange chromatography, anion exchange chromatography, and gel filtration [Dioscorea alata]; native enzyme 4.5fold by cation exchange chromatography, anion exchange chromatography, and gel filtration [Dioscorea praehensilis]; native enzyme 7.2fold by cation exchange chromatography, anion exchange chromatography, and gel filtration [Colocasia esculenta]

Le Roes-Hill, M.; Palmer, Z.; Rohland, J.; Kirby, B.; Burton, S. Partial purification and characterisation of two actinomycete tyrosinases and their application in cross-linking reactions (2015), J. Mol. Catal. B, 122, 353-364 .
Organisms: Streptomyces pharetrae, Streptomyces pharetrae CZA14, Streptomyces polyantibioticus, Streptomyces polyantibioticus SPR
Natural substrates and products: 2 L-dopa + O2 -> 2 dopaquinone + 2 H2O [Streptomyces pharetrae, Streptomyces polyantibioticus, Streptomyces polyantibioticus SPR, Streptomyces pharetrae CZA14]
Metals and ions: Ca2+ (activates at 5 mM) [Streptomyces pharetrae]; Cu2+ (a copper-containing enzyme) [Streptomyces pharetrae, Streptomyces polyantibioticus]; Mg2+ (activates at 5 mM) [Streptomyces pharetrae]; Mn2+ (activates at 5 mM) [Streptomyces pharetrae]; no effect by Co2+ at 5 mM [Streptomyces pharetrae]; no effect by Zn2+ and Fe2+ at 5 mM [Streptomyces polyantibioticus]
Inhibitors (-): arbutin [Streptomyces pharetrae, Streptomyces polyantibioticus]; Co2+ (22% inhibition at 5 mM) [Streptomyces polyantibioticus]; Cu2+ (over 60% inhibition at 5 mM) [Streptomyces pharetrae, Streptomyces polyantibioticus]; EDTA [Streptomyces pharetrae, Streptomyces polyantibioticus]; Fe2+ (complete inhibition at 5 mM) [Streptomyces pharetrae]; the enzyme is strongly inhibited by the reducing agents [Streptomyces pharetrae, Streptomyces polyantibioticus]; sodium chloride [Streptomyces pharetrae, Streptomyces polyantibioticus]; sodium dodecylsulfate [Streptomyces pharetrae, Streptomyces polyantibioticus]; Zn2+ (70% inhibition at 5 mM) [Streptomyces pharetrae]
Specific activity: 15.07 µmol/min/mg (purified enzyme, pH 6.5, 22°C) [Streptomyces pharetrae]; 23.8 µmol/min/mg (purified enzyme, pH 6.5, 22°C) [Streptomyces polyantibioticus]
Source tissue: optimizatin of tyrosinase production for industrial applications, method optimization, overview [Streptomyces pharetrae, Streptomyces polyantibioticus]
Subunits: x * 30500, SDS-PAGE [Streptomyces polyantibioticus]; x * 32600, SDS-PAGE [Streptomyces pharetrae]
pH optimum: 6.5 [Streptomyces pharetrae, Streptomyces polyantibioticus]
Temperature optimum: 22-35 °C (first optimum) [Streptomyces polyantibioticus]; 30-40 °C (first optimum) [Streptomyces pharetrae]; 50 °C (second optimum) [Streptomyces polyantibioticus]; 60 °C (second optimum) [Streptomyces pharetrae]
pH stability: 4.5-10 (enzyme SPRTyr, stable at) [Streptomyces polyantibioticus]; 6.5-10 (enzyme CZA14Tyr, stable at) [Streptomyces pharetrae]
Thermal stability: 40 °C (enzyme CZA14Tyr, 1 h, stable up to) [Streptomyces pharetrae]; 40 °C (enzyme SPRTyr , 1 h, stable up to) [Streptomyces polyantibioticus]; 60 °C (enzyme CZA14Tyr shows residual activity of 29.50% (0.53% for SPRTyr) after 10 min incubation at 60°C, but rapidly loses 97% activity after 20 min of incubation) [Streptomyces pharetrae]; 60 °C (enzyme SPRTyr shows residual activity of 0.53% after10 min incubation at 60°C meaning inactivation) [Streptomyces polyantibioticus]
Organic solvents: 2-propanol (10% activity remaining at 40% v/v, 0% at 50% v/v) [Streptomyces pharetrae]; 2-propanol (70% activity remaining at 30% v/v, below 5% at 40% v/v) [Streptomyces polyantibioticus]; Acetone (20% activity remaining at 45% v/v, 0% at 50% v/v) [Streptomyces polyantibioticus]; Acetone (75% activity remaining at 45% v/v, 18% at 50% v/v) [Streptomyces pharetrae]; acetonitrile (10% activity remaining at 30% v/v, 0% at 40% v/v) [Streptomyces pharetrae]; acetonitrile (70% activity remaining at 20% v/v, 0% at 30% v/v) [Streptomyces polyantibioticus]; DMSO (80% activity remaining at 40% v/v, 65% at 50% v/v) [Streptomyces pharetrae]; DMSO (over 85% activity remaining at 40% v/v, 65% at 50% v/v) [Streptomyces polyantibioticus]; Ethanol (65% activity remaining at 40% v/v, 15% at 50% v/v) [Streptomyces pharetrae]; Ethanol (80% activity remaining at 30% v/v, 0% at 40% v/v) [Streptomyces polyantibioticus]; Methanol (20% activity remaining at 40% v/v, 0% at 50% v/v) [Streptomyces polyantibioticus]; Methanol (70% activity remaining at 40% v/v, 18% at 50% v/v) [Streptomyces pharetrae]
Purification: native enzyme 11.84fold by ammonium sulfate fractionation, dialysis, and separation by additin of 20% (w/v) PEG 8000 solution, followed by anion exchange chromatography [Streptomyces polyantibioticus]; native enzyme 5.16fold by ammonium sulfate fractionation, dialysis, and separation by additin of 20% (w/v) PEG 8000 solution, followed by anion exchange chromatography [Streptomyces pharetrae]
Application: when applied in various cross-linking reactions the tyrosinase is able to cross-link casein and gelatin in the absence of a phenolic compound, showing potential for application in the food industry and for the production of biomaterials [Streptomyces pharetrae]; when applied in various cross-linking reactions the tyrosinase is able to cross-link casein and gelatine in the absence of a phenolic compound, showing potential forapplication in the food industry and for the production of biomaterials [Streptomyces polyantibioticus]
Names used: CZA14Tyr [Streptomyces pharetrae]; melC2 [Streptomyces pharetrae, Streptomyces polyantibioticus]; SPRTyr [Streptomyces polyantibioticus]

Teng, J.; Gong, Z.; Deng, Y.; Chen, L.; Li, Q.; Shao, Y.; Lin, L.; Xiao, W. Purification, characterization and enzymatic synthesis of theaflavins of polyphenol oxidase isozymes from tea leaf (Camellia sinensis) (2017), LWT-Food Sci. Technol., 84, 263-270 .
Organisms: Camellia sinensis
Protein: PPO (C0L3S4), ppo (Q68NI4)
Natural substrates and products: 2 catechol + O2 -> 2 1,2-benzoquinone + 2 H2O; epigallocatechin + O2 -> ? + 2 H2O; epigallocatechin gallate + O2 -> ? + 2 H2O; guaiacol + O2 -> ?; L-tyrosine + O2 -> dopaquinone + H2O; synthesis of theaflavins of polyphenol oxidase isozymes from tea leaves; pyrogallate + O2 -> ?
Substrates and products: no activity with guaiacol. Synthesis of theaflavin an theaflavin gallates from different substrate by polyphenol oxidase, overview; synthesis of theaflavin an theaflavin gallates from different substrate by polyphenol oxidase, overview; pyrogallol + O2 -> ?
KM: 2-3 mM for catechol (pH 5.6, 37°C); 5.8 mM for pyrogallate (pH 5.6, 37°C); 6.9 mM for epigallocatechin gallate (pH 5.6, 37°C); 8 mM for pyrogallate (pH 5.6, 37°C); 16 mM for catechol (pH 5.6, 37°C); 21 mM for epigallocatechin (pH 5.6, 37°C); 28 mM for epigallocatechin (pH 5.6, 37°C); 32 mM for epigallocatechin gallate (pH 5.6, 37°C); 38 mM for guaiacol (pH 5.6, 37°C); 90 mM for L-tyrosine (pH 5.6, 37°C); 145 mM for L-tyrosine (pH 5.6, 37°C)
Source tissue: leaf
pH optimum: 5.6 (assay at)
Temperature optimum: 37 °C (assay at)
Thermal stability: 70 °C (purified isozyme PPO1, 5 min, 40% activity remaining); 70 °C (purified isozyme PPO1, 5 min, 75% activity remaining); 80 °C (purified isozyme PPO1, 5 min, 15% activity remaining); 80 °C (purified isozyme PPO1, 5 min, inactivation); 90 °C (purified isozyme PPO1, 3 min, inactivation); 90 °C (purified isozyme PPO1, 5 min, inactivation)
Purification: native enzyme from leaves by ultrafiltration, gel filtration, and twofold anion exchange chromatography
Names used: polyphenol oxidase; PPO1; PPO2

Fogal, S.; Carotti, M.; Giaretta, L.; Lanciai, F.; Nogara, L.; Bubacco, L.; Bergantino, E. Human tyrosinase produced in insect cells a landmark for the screening of new drugs addressing its activity (2015), Mol. Biotechnol., 57, 45-57 .
Organisms: Homo sapiens, Streptomyces antibioticus
Protein: TYR (P14679) [Homo sapiens]; melC2 (P07524) [Streptomyces antibioticus]
Natural substrates and products: 2 L-dopa + O2 -> 2 dopaquinone + 2 H2O [Homo sapiens, Streptomyces antibioticus]; L-tyrosine + O2 -> dopaquinone + H2O [Homo sapiens, Streptomyces antibioticus]
Substrates and products: 3,4-dihydroxyphenylacetic acid + O2 -> ? [Homo sapiens, Streptomyces antibioticus]; 3-(3,5-dihydroxyphenyl)-1-propanoic acid + O2 -> ? (low activity) [Streptomyces antibioticus]; 4-methylcatechol + O2 -> ? [Homo sapiens, Streptomyces antibioticus]; 4-tert-butylcatechol + O2 -> ? [Homo sapiens, Streptomyces antibioticus]; catechol + O2 -> ? [Homo sapiens, Streptomyces antibioticus]; dopamine + O2 -> ? [Homo sapiens, Streptomyces antibioticus]; L-dopa methyl ester + O2 -> ? [Homo sapiens, Streptomyces antibioticus]; L-isoproterenol + O2 -> ? [Homo sapiens, Streptomyces antibioticus]; no activity with [3-(3,5-dihydroxyphenyl)-1-propanoic acid] [Homo sapiens]
Metals and ions: Cu2+ (a copper-containing enzyme, two Cu2+ ions, CuA and CuB) [Homo sapiens, Streptomyces antibioticus]
KM: 0.22 mM for L-tyrosine (recombinant enzyme, pH 7.2, 37°C) [Homo sapiens]; 0.34 mM for L-Dopa (recombinant enzyme, pH 7.2, 37°C) [Homo sapiens]; 0.6 mM for 4-tert-butylcatechol (recombinant enzyme, pH 7.2, 37°C) [Homo sapiens]; 0.65 mM for 4-tert-butylcatechol (recombinant enzyme, pH 7.2, 37°C) [Streptomyces antibioticus]; 1.25 mM for 3-(3,5-dihydroxyphenyl)-1-propanoic acid (recombinant enzyme, pH 7.2, 37°C) [Streptomyces antibioticus]; 1.5 mM for L-Dopa (recombinant enzyme, pH 7.2, 37°C) [Streptomyces antibioticus]; 1.9 mM for L-dopa methyl ester (recombinant enzyme, pH 7.2, 37°C) [Homo sapiens]; 2.5 mM for 4-methylcatechol (recombinant enzyme, pH 7.2, 37°C) [Homo sapiens]; 4.2 mM for L-dopa methyl ester (recombinant enzyme, pH 7.2, 37°C) [Streptomyces antibioticus]; 4.5 mM for catechol (recombinant enzyme, pH 7.2, 37°C) [Streptomyces antibioticus]; 5.1 mM for L-tyrosine (recombinant enzyme, pH 7.2, 37°C) [Streptomyces antibioticus]; 11 mM for 3,4-dihydroxyphenylacetic acid (recombinant enzyme, pH 7.2, 37°C) [Streptomyces antibioticus]; 16 mM for dopamine (recombinant enzyme, pH 7.2, 37°C) [Homo sapiens]; 19 mM for 3,4-dihydroxyphenylacetic acid (recombinant enzyme, pH 7.2, 37°C) [Homo sapiens]; 32 mM for catechol (recombinant enzyme, pH 7.2, 37°C) [Homo sapiens]; 50 mM for dopamine (recombinant enzyme, pH 7.2, 37°C) [Streptomyces antibioticus]; 58 mM for L-isoproterenol (recombinant enzyme, pH 7.2, 37°C) [Homo sapiens]; 230 mM for L-isoproterenol (recombinant enzyme, pH 7.2, 37°C) [Streptomyces antibioticus]
kcat: 2.28 s-1 for L-isoproterenol (recombinant enzyme, pH 7.2, 37°C) [Homo sapiens]; 2.6 s-1 for L-tyrosine (recombinant enzyme, pH 7.2, 37°C) [Homo sapiens]; 3 s-1 for 3-(3,5-dihydroxyphenyl)-1-propanoic acid (recombinant enzyme, pH 7.2, 37°C) [Streptomyces antibioticus]; 5.8 s-1 for L-isoproterenol (recombinant enzyme, pH 7.2, 37°C) [Streptomyces antibioticus]; 5.9 s-1 for 3,4-dihydroxyphenylacetic acid (recombinant enzyme, pH 7.2, 37°C) [Homo sapiens]; 7.9 s-1 for L-tyrosine (recombinant enzyme, pH 7.2, 37°C) [Streptomyces antibioticus]; 12 s-1 for 4-methylcatechol (recombinant enzyme, pH 7.2, 37°C) [Homo sapiens]; 20.5 s-1 for 4-tert-butylcatechol (recombinant enzyme, pH 7.2, 37°C) [Homo sapiens]; 38.1 s-1 for L-Dopa (recombinant enzyme, pH 7.2, 37°C) [Homo sapiens]; 44 s-1 for catechol (recombinant enzyme, pH 7.2, 37°C) [Homo sapiens]; 57 s-1 for L-dopa methyl ester (recombinant enzyme, pH 7.2, 37°C) [Homo sapiens]; 61 s-1 for dopamine (recombinant enzyme, pH 7.2, 37°C) [Homo sapiens]; 80 s-1 for catechol (recombinant enzyme, pH 7.2, 37°C) [Streptomyces antibioticus]; 113 s-1 for 3,4-dihydroxyphenylacetic acid (recombinant enzyme, pH 7.2, 37°C) [Streptomyces antibioticus]; 187 s-1 for L-dopa methyl ester (recombinant enzyme, pH 7.2, 37°C) [Streptomyces antibioticus]; 197 s-1 for L-Dopa (recombinant enzyme, pH 7.2, 37°C) [Streptomyces antibioticus]; 210 s-1 for dopamine (recombinant enzyme, pH 7.2, 37°C) [Streptomyces antibioticus]; 1650 s-1 for 4-tert-butylcatechol (recombinant enzyme, pH 7.2, 37°C) [Streptomyces antibioticus]
Function: physiological function (human tyrosinase is the first enzyme of the multistep process of melanogenesis. It catalyzes the hydroxylation of L-tyrosine to L-dihydroxyphenylalanine and the following oxidation of o-diphenol to the corresponding quinone, L-dopaquinone) [Homo sapiens]; physiological function (tyrosinase is the first enzyme of the multistep process of melanogenesis. It catalyzes the hydroxylation of L-tyrosine to L-dihydroxyphenylalanine and the following oxidation of o-diphenol to the corresponding quinone, L-dopaquinone) [Streptomyces antibioticus]
Localisation: membrane (a transmembrane enzyme) [Homo sapiens]; the enzyme sequence contains a melanosome-directing signal sequence [Homo sapiens]
Subunits: x * 66000 + x * 57000, recombinant His-tagged enzyme, SDS-PAGE [Homo sapiens]
pH optimum: 7.2 (assay at) [Homo sapiens, Streptomyces antibioticus]
Temperature optimum: 37 °C (assay at) [Homo sapiens, Streptomyces antibioticus]
Cloning: the wild-type sequence coding for the enzyme is obtained by restriction digestion of the entire cDNA sequence, subcloning in Escherichia coli H10Bac, and recombinant expression of His-tagged enzyme in Spdoptera frugiperda Sf9 cells via the baculovirus transfection method [Homo sapiens]
Purification: recombinant His-tagged enzyme from Spdoptera frugiperda Sf9 cells by nickel affinity chromatography and gel filtration [Homo sapiens]

Lima, C.R.; Silva, J.R.; de Tassia Carvalho Cardoso, E.; Silva, E.O.; Lameira, J.; do Nascimento, J.L.; do Socorro Barros Brasil, D.; Alves, C.N. Combined kinetic studies and computational analysis on kojic acid analogous as tyrosinase inhibitors (2014), Molecules, 19, 9591-9605 .
Organisms: Agaricus bisporus
Natural substrates and products: 2 L-dopa + O2 -> 2 dopaquinone + 2 H2O
Metals and ions: Cu2+ (the enzyme's catalytic site contains two divalent copper cations chelated by His61, His85, His94, His259, His263 and His294 catalytic amino acid residue)
Inhibitors (-): 2-ethyl-3-hydroxy-4H-pyran-4-one; 3-hydroxy-1,2-dimethyl-4(1H)-pyridone; 5-hydroxy-4-oxo-4H-pyran-2-carboxylic acid; kojic acid; the inhibition of tyrosinase by analogues of kojic acid, main interactions occurring between inhibitors-tyrosinase complexes and influence of divalent cation (Cu2+) in enzymatic inhibition are analysed using molecular docking, molecular dynamic simulations and linear interaction energy (LIE) method, using the three-dimensional structure of enzyme AbTYR in complex with inhibitor tropolone, PDB 2Y9X, overview. No inhibition by 3-hydroxy-2-methyl-4-pyrone. Tyrosinase displays various inhibition patterns; tropolone
Ki: inhibition kinetic analysis; 0.0008 mM for tropolone (pH 7.2, temperature not specified in the publication); 0.005 mM for kojic acid (pH 7.2, temperature not specified in the publication); 0.064 mM for 3-hydroxy-1,2-dimethyl-4(1H)-pyridone (pH 7.2, temperature not specified in the publication); 0.145 mM for 5-hydroxy-4-oxo-4H-pyran-2-carboxylic acid (pH 7.2, temperature not specified in the publication); 1 mM for 2-ethyl-3-hydroxy-4H-pyran-4-one (pH 7.2, temperature not specified in the publication)
Function: malfunction (excessive accumulation of melanin, due to the overexpression of the enzyme, leads to skin disorders such as age spots, freckles and malignant melanoma); physiological function (tyrosinase is a key enzyme in melanin synthesis)
pH optimum: 7.2 (assay at)
Names used: AbTYR

Goldfeder, M.; Kanteev, M.; Isaschar-Ovdat, S.; Adir, N.; Fishman, A. Determination of tyrosinase substrate-binding modes reveals mechanistic differences between type-3 copper proteins (2014), Nat. Commun., 5, 4505 .
Organisms: Priestia megaterium
Reaction and mechanism: L-tyrosine + O2 = dopaquinone + H2O (molecular reaction mechanism and substrate binding mode, L-tyrosine in the active site forms hydrogen bonds with R209 via its carboxyl side chain)
Natural substrates and products: 2 L-dopa + O2 -> 2 dopaquinone + 2 H2O; tyrosine + O2 -> dopaquinone + H2O
Metals and ions: Cu2+ (the enzyme is a type-3 copper protein)
Inhibitors (-): Zn2+ (binding structure in the active site, modeling, overview. Replacing the Cu2+ with Zn2+ ions can be performed in TyrBm without structural consequences, while the presence of Zn2+ ions inhibits the activity of tyrosinase on both monophenols and diphenols)
Function: metabolism (tyrosinase is responsible for the two initial enzymatic steps in the conversion of tyrosine to melanin); determination of tyrosinase substrate-binding modes, overview. Both monophenol hydroxylation and diphenol oxidation occur at the same site. Compared to tyrosinase, the concurrent presence of a phenylalanine above the active site and a restricting thioether bond on the histidine coordinating copper ion CuA prevent hydroxylation of monophenols by catechol oxidases, EC 1.10.3.1. A conserved water molecule activated by E195 and N205 is proposed to mediate deprotonation of the monophenol at the active site. The diphenol L-dopa binds to uinc ion ZnA in the active site in the same orientation as tyrosine, assisted by interactions with H208, both the hydroxylation and oxidation activities occur without significant binding site reorganization. Comarison of binding modes of catecol oxidase/diphenolase, and tyrosinase/monophenolase. Structure-supported monophenol hydroxylation and deprotonation mechanism, overview
Crystal structure: purified enzyme bound with L-tyrosine or L-dopa and zinc ions, hanging drop vapour diffusion method, mixing of 0.002 ml or 2 mg/ml protein in 20mM Tris-HCl, pH 7.5, and 500 mM NaCl, with 0.002 ml reservoir solution containing 18% PEG 8000 and 0.1 M cacodylic acid, pH 6.5, and equilibration against 0.6 ml of reservoir solution, 20°C, soaking of the crystals in inhibiting ZnCl2 before soaking them in the substrate solution in order to trap the substrates within the active site of TyrBm in the crystal, X-ray diffraction structure determination and analysis at 2.2-2.5 A resolution
Cloning: recombinant expression of His-tagged enzyme in Escherichia coli BL21
Purification: recombinant His-tagged enzyme from Escherichia coli BL21 by nickel affinity chromatography
Names used: TyrBm

Zekiri, F.; Molitor, C.; Mauracher, S.G.; Michael, C.; Mayer, R.L.; Gerner, C.; Rompel, A. Purification and characterization of tyrosinase from walnut leaves (Juglans regia) (2014), Phytochemistry, 101, 5-15 .
Organisms: Juglans regia
Protein: PPO1 (C0LU17) (leaves harvested from several trees in the surroundings of Vienna)
Natural substrates and products: 2 L-dopa + O2 -> 2 dopaquinone + 2 H2O; L-tyrosine + O2 -> dopaquinone + H2O
Substrates and products: 4-tert-butylcatechol + O2 -> ?; the purified native enzyme shows a rather high monophenolase activity compared to diphenolase activity
Metals and ions: Cu2+ (a type-3 copper enzyme containing two copper ions, each coordinated by three histidine residues)
KM: MichaelisMenten kinetics
kcat: 20.8 s-1 for L-tyrosine (pH 7.0, 25°C); 199.3 s-1 for L-Dopa (pH 7.0, 25°C)
Function: during the catalytic reaction, the type-3 copper center of tyrosinase exists in three different states. The reduced deoxy state [Cu(I)-Cu(I)] binds molecular oxygen and results in the oxy state [Cu(II)-O2 2-Cu(II)]. In the oxy state, peroxide is bound in a l-g2:g2 bridging mode. The met state [Cu(II)-Cu(II)] is assumed as the resting state of the copper site, where Cu(II) ions are bridged by a water molecule or hydroxyl ion. After addition of two equivalents H2O2 the full oxy form of the tyrosinase is developed; physiological function (polyphenol oxidase (PPO) is a type-3 copper enzyme catalyzing the oxidation of phenolic compounds to their quinone derivates, which are further converted to melanin, a ubiquitous pigment in living organisms)
Source tissue: leaf
Post-translational modification: proteolytic modification (tyrosinase requires proteolytical activation)
Variants: generation of a truncated enzyme comprisine residues 101-445
Subunits: x * 39000, isozyme PPO1, SDS-PAGE; enzyme peptide sequencing by nanoUHPLCESI-MS/MS, sequence comparisons
Molecular weight: 38890 Da (truncated enzyme form 2, comprising residues 101-445, HPLC/mass spectrometry); 39047 Da (truncated enzyme form 1, comprising residues 101-445, HPLC/mass spectrometry)
pH optimum: 5.4 (diphenolase assay at); 7 (monophenolase assay at)
Temperature optimum: 25 °C (assay at)
pI: 5.1 (form 1 of isozyme PPO1, isoelectric focussing); 5.2 (form 2 of isozyme PPO1, isoelectric focussing)
Cloning: gene jrPPO1, DNA and amino acid sequence determination and analysis, sequence comparisons
Purification: native enzyme from leaves by aqueous two-phase extraction method followed by cation exchange chromatography, ultrafiltration, and anion exchange chromatography, isolation of two forms of isozyme PPO1
Names used: jrPPO1; polyphenol oxidase; PPO; PPO1

Bin, B.H.; Bhin, J.; Yang, S.H.; Shin, M.; Nam, Y.J.; Choi, D.H.; Shin, D.W.; Lee, A.Y.; Hwang, D.; Cho, E.G.; Lee, T.R. Membrane-associated transporter protein (MATP) regulates melanosomal pH and influences tyrosinase activity (2015), PLoS ONE, 10, e0129273 .
Organisms: Homo sapiens
Natural substrates and products: 2 L-dopa + O2 -> 2 dopaquinone + 2 H2O; tyrosine + O2 -> dopaquinone + H2O
Metals and ions: Cu2+ (a copper-containing enzyme, copper is an important element for tyrosinase activity, binding to tyrosinase depends on pH in melanosomes)
Activators (+): membrane-associated transporter protein (MATP, encoded by gene SLC45A2, regulates melanosomal pH and influences tyrosinase activity, mechanism modeling, overview. The SLC45A2 transcript is highly expressed in human melanoma cells and primary melanocyte. Knockdown of MATP using siRNAs reduces melanin content and tyrosinase activity without any morphological change in melanosomes or the expression of melanogenesis-related proteins, and lowers the the melanosomal pH. The reduced tyrosinase activity in MATP-knockdown cells is due to improper copper binding to tyrosinase under the acidic conditions in melanosomes and that the acidic conditions are due to MATP deletion)
Function: malfunction (the reduction of tyrosinase activity associated with the knockdown of membrane-associated transporter protein, MATP, using siRNA is readily recovered by copper treatment in the in vitro L-DOPA oxidase activity assay of tyrosinase. N-glycosylation is an important factor for tyrosinase activity, which was reduced in the MATP-knockdown cells); physiological function (membrane-associated transporter protein, MATP, may play an important role in regulating tyrosinase activity via controlling melanosomal pH)
Localisation: melanosome
Source tissue: eye; hair; melanocyte (primary); melanoma cell; MNT-1 cell; skin
Post-translational modification: glycoprotein (N-glycosylation is an important factor for tyrosinase activity)
Names used: L-DOPA oxidase